COASY: innate immunity interactions
Curated in InnateDB. Organism: Homo sapiens.

APP interacts with COASY (physical association). protein array, PMID 21832049